EC 3.7.1.10: cyclohexane-1,3-dione hydrolase (BRENDA)
Reaction: Cyclohexane-1,3-dione + H2O = 5-Oxohexanoate
Class: cyclohexane-1,3-dione hydrolase

Protein in Pseudomonas sp.: studied in [Dangel 1989]
Natural substrates and products in Pseudomonas sp.: cyclohexane-1,3-dione + H2O -> ? (enzyme of anaerobic cyclohexanol metabolism) [Dangel 1989]
Substrates and products in Pseudomonas sp.: cyclohexane-1,3-dione + H2O -> 5-oxohexanoate (highly specific, does not act on other dione derivatives of cyclohexane, cyclopentane or cycloheptane) [Dangel 1989]
Inhibitors (-) in Pseudomonas sp.: 1,2-Cyclohexanedione [Dangel 1989]
KM in Pseudomonas sp.: 0.07 mM for Cyclohexane-1,3-dione [Dangel 1989]
pH optimum in Pseudomonas sp.: 7.1 [Dangel 1989]

Protein in Clostridium sp.: in coculture with Campylobacter sp. [Kluge 1990]
Natural substrates and products in Clostridium sp.: cyclohexane-1,3-dione + H2O -> ? (enzyme is involved in the anaerobic metabolism of resorcylic acids) [Kluge 1990]
Substrates and products in Clostridium sp.: cyclohexane-1,3-dione + H2O -> 5-oxohexanoate [Kluge 1990]
KM in Clostridium sp.: 0.044 mM for Cyclohexane-1,3-dione [Kluge 1990]
pH optimum in Clostridium sp.: 6.7 [Kluge 1990]
pH range in Clostridium sp.: 6-7.6 (50% of activity maximum at pH 6 and 7.6) [Kluge 1990]

References:
[Dangel 1989] Dangel, W.; Tschech, A.; Fuchs, G. Enzyme reactions involved in anaerobic cyclohexanol metabolism by a denitrifying Pseudomonas species (1989), Arch. Microbiol., 152, 273-279.
[Kluge 1990] Kluge, C.; Tschech, A.; Fuchs, G. Anaerobic metabolism of resorcylic acids (m-dihydroxybenzoic acids) and resorcinol (1,3-benzenediol) in fermenting and in a denitrifying bacterium (1990), Arch. Microbiol., 155, 68-74.